A drug

Efficacy:
- Laxative

Interactions:
- Drug interaction

Class:
- Gastrointestinal agent
- DG01770  Laxative
- DG01980  Calcium

This drug is Calcium polycarbophil (USP).
KEGG drug D03306
Also called: Polycarbophil calcium (JAN); Mitrolan (TN)

Classification:
- Anatomical Therapeutic Chemical (ATC) classification > A ALIMENTARY TRACT AND METABOLISM > A06 DRUGS FOR CONSTIPATION > A06A DRUGS FOR CONSTIPATION > A06AC Bulk-forming laxatives > A06AC08 Polycarbophil calcium
- Therapeutic category of drugs in Japan > 2  Agents affecting individual organs > 23  Digestive organ agents > 239  Miscellaneous > 2399  Others
- Risk category of Japanese OTC drugs > Drugs requiring guidance > New approved switch OTC drugs > Polycarbophil calcium
- Drug groups > Gastrointestinal agent > DG01770  Laxative
- Drug groups > Gastrointestinal agent > DG01980  Calcium
- Drug classes > Gastrointestinal agent > DG01770  Laxative
- New drug approvals in Japan [br08318.html] > Drugs with new active ingredients
- New drug approvals in the USA, Europe and Japan [br08328.html] > Approval dates by FDA, EMA and PMDA
- Rx-to-OTC switch list in Japan [br08314.html]

Comment:
- Therapeutic category: 2399
- ATC code: A06AC08
- Product: D03306<JP>

Cross-references:
- PubChem: 17397457
